Type: phenotype
Organism: Homo sapiens

Curated causal relations that act on it:
1. SNCA (Alpha-synuclein) up-regulates [this phenotype] (indirect).
  Evidence (PMID 12666095; Homo sapiens): A key observation linking alpha-synuclein to PD was the demonstration that it is one of the principal components of Lewy bodies. Furthermore, mutant isoforms of alpha-synuclein more readily oligomerize, and it has been suggested that its tendency to aggregate into misfolded structures may confer toxic properties to the protein.
2. SNCAIP (Synphilin-1) up-regulates [this phenotype] (indirect).
  Evidence (PMID 19224863; Homo sapiens): Synphilin-1 interacts in vivo with α-synuclein, and their coexpression promotes the formation of Lewy body-like inclusions

Regulated entity: Lewy_body_formation
Identifier: SIGNOR-PH56